Organism: Escherichia coli
Category: Metabolite Pathway / Metabolic

Description
Bacterial Autoinducer-2 (AI-2) and its precursor, 4,5-dihydroxy-2,3-pentanedione (DPD), mediate the quorum sensing 2 system. DPD is synthesized from S-ribosylhomocysteine (SRH) by the LuxS enzyme, which is found in both E. coli and S. typhimurium. In E. coli and most pathogenic bacteria, DPD undergoes spontaneous transformations, including cyclization to form (2R,4S)-2-methyl-2,4-dihydroxydihydrofuran-3-one and hydration to the final autoinducer, (2R,4S)-2-methyl-2,3,3,4-tetrahydroxytetrahydrofuran (AI-2). This product is then released from the cell through the AI-2 transporter (TqsA). As the level of AI-2 increases, other cells detect it and import it through the autoinducer-2 ABC transporter (LsrACDB). Inside the cells, AI-2 is degraded by phosphorylation, followed by isomerization to P-HPD. Finally, the acetyl group of P-HPD is transferred to coenzyme A, and dihydroxyacetone phosphate is released. Both DPD and AI-2 play critical roles in quorum sensing, allowing bacteria to coordinate gene expression in response to population density.

Reactions
1. S-Adenosylhomocysteine + Water => Adenine + S-ribosyl-L-homocysteine; catalyst: 5'-methylthioadenosine/S-adenosylhomocysteine nucleosidase (mtn); EC 3.2.2.9
2. S-ribosyl-L-homocysteine => Homocysteine + 4,5-Dihydroxy-2,3-pentanedione; catalyst: S-ribosylhomocysteine lyase (luxS)
3. S-ribosyl-L-homocysteine => Homocysteine + autoinducer 2; catalyst: S-ribosylhomocysteine lyase (luxS); EC 4.4.1.21
4. autoinducer 2 => (2R,4S)-2-methyl-2,4-dihydroxydihydrofuran-3-one; spontaneous
5. (2R,4S)-2-methyl-2,4-dihydroxydihydrofuran-3-one => Water + (2R,4S)-2-methyl-2,3,3,4-tetrahydroxytetrahydrofuran; spontaneous
6. Transport: (2R,4S)-2-methyl-2,3,3,4-tetrahydroxytetrahydrofuran [Periplasmic Space] => (2R,4S)-2-methyl-2,3,3,4-tetrahydroxytetrahydrofuran [Extracellular Space]; transporter: AI-2 transport protein TqsA (tqsA)
7. Transport: (2R,4S)-2-methyl-2,3,3,4-tetrahydroxytetrahydrofuran [Cytosol] => (2R,4S)-2-methyl-2,3,3,4-tetrahydroxytetrahydrofuran [Periplasmic Space]; transporter: AI-2 transport protein TqsA (tqsA)
8. (2R,4S)-2-methyl-2,3,3,4-tetrahydroxytetrahydrofuran [Extracellular Space] + Phosphoribosyl-ATP [Cytosol] + Water [Cytosol] => (2R,4S)-2-methyl-2,3,3,4-tetrahydroxytetrahydrofuran [Cytosol] + Adenosine diphosphate [Cytosol] + Hydrogen Ion [Cytosol] + Pyrophosphate [Cytosol]; catalyst: autoinducer-2 ABC transporter (lsrC, lsrD, lsrB, lsrA) in Inner Membrane
9. (2R,4S)-2-methyl-2,3,3,4-tetrahydroxytetrahydrofuran + Adenosine triphosphate => (4S)-4-hydroxy-2,3-pentanedione 5-phosphate + Adenosine diphosphate + Hydrogen Ion; catalyst: autoinducer-2 kinase (lsrK); EC 2.7.1.-
10. (4S)-4-hydroxy-2,3-pentanedione 5-phosphate => 3-hydroxy-2,4-pentanedione 5-phosphate; catalyst: phospho-AI-2 isomerase (lsrG)
11. Coenzyme A + 3-hydroxy-2,4-pentanedione 5-phosphate => Dihydroxyacetone phosphate + Acetyl-CoA; catalyst: 3-hydroxy-2,4-pentadione 5-phosphate thiolase (lsrF); EC 4.1.2.-
12. Dimethylglycine + S-Adenosylmethionine => Betaine + S-Adenosylhomocysteine + Hydrogen Ion

Linked pathways
S-Adenosyl-L-Methionine Biosynthesis (SMP0000857)

Proteins
phospho-AI-2 isomerase (lsrG, P64461); 3-hydroxy-2,4-pentadione 5-phosphate thiolase (lsrF, P76143); 5'-methylthioadenosine/S-adenosylhomocysteine nucleosidase (mtn, P0AF12); AI-2 transport protein TqsA (tqsA, P0AFS5); Autoinducer-2 ABC transporter - periplasmic binding protein B (lsrB, P76142); AI-2 ABC transporter - ATP binding subunit A (lsrA, P77257); autoinducer-2 kinase (lsrK, P77432); Autoinducer 2 import system permease protein lsrC (lsrC, B1XEA2); S-ribosylhomocysteine lyase (luxS, P45578); Autoinducer 2 import system permease protein lsrD (lsrD, P0AFS1)

Metabolites
(2R,4S)-2-methyl-2,3,3,4-tetrahydroxytetrahydrofuran; (2R,4S)-2-methyl-2,4-dihydroxydihydrofuran-3-one; (4S)-4-hydroxy-2,3-pentanedione 5-phosphate; 3-hydroxy-2,4-pentanedione 5-phosphate; 4,5-Dihydroxy-2,3-pentanedione; Acetyl-CoA; Adenine; Adenosine diphosphate; Adenosine triphosphate; Coenzyme A; Dihydroxyacetone phosphate; Dimethylglycine; Homocysteine; Hydrogen Ion; Phosphoribosyl-ATP; Pyrophosphate; S-Adenosylhomocysteine; S-Adenosylmethionine; S-ribosyl-L-homocysteine; Water; autoinducer 2; Betaine

References
PMID 25225400, PMID 17557827, PMID 18536728, PMID 9524204, PMID 8941345, PMID 2157212, PMID 9097039, PMID 9278503, PMID 16738553, PMID 9205837, PMID 6266829, PMID 8265357, PMID 6379605, PMID 2235479, PMID 323055, PMID 6287430, PMID 6278450, PMID 6269063

Pathway: Quorum sensing - Autoinducer-2 Biosynthesis (SMP0000856, PW000836)